β-caryophyllene biosynthesis

Organisms with evidence: Arabidopsis thaliana col, Artemisia annua, Cannabis sativa, Cucumis sativus, Oryza sativa, Solanum lycopersicum, Syzygium aromaticum, Zea luxurians, Zea mays, Zea mays huehuetenangensis, Zea mays mexicana, Zea mays parviglumis
Source: MetaCyc

Steps:
1. (2E,6E)-farnesyl diphosphate => (-)-β-elemene + diphosphate (EC 4.2.3.-; RXN-8432)
   enzyme: β-elemene synthase [Arabidopsis thaliana], encoded by AT5G23960 (At5g23960); located in cytosol
   enzyme: β-elemene synthase [Oryza sativa], encoded by OsTPS3 (Q6ZJL3)
2. (2E,6E)-farnesyl diphosphate => (-)-β-caryophyllene + diphosphate (EC 4.2.3.57; RXN-8414)
   enzyme: beta-caryophyllene synthase [Artemisia annua], encoded by QHS1 (Q8SA63)
   enzyme: caryophyllene synthase [Solanum lycopersicum], encoded by CAHS (D5KXD2)
   enzyme: (E)-beta-caryophyllene synthase [Zea mays], encoded by tps23 (ZEAMMB73_Zm00001d024234), TPS23 (B2C4D4)
   enzyme: (E)-beta-caryophyllene synthase [Zea luxurians], encoded by tps23 (B2C4D5)
   enzyme: beta-caryophyllene synthase [Cucumis sativus], encoded by bcp (Q66PX8)
   enzyme: (E)-β-caryophyllene synthase [Arabidopsis thaliana], encoded by AT5G23960 (At5g23960); located in cytosol
   enzyme: (E)-β-caryophyllene synthase [Zingiber zerumbet], encoded by zss1 (B1B1U3)
   enzyme: (E)-β-caryophyllene synthase [Abies grandis], encoded by f-δsel1 (O64404)
   enzyme: (E)-β-caryophyllene synthase [Oryza sativa], encoded by OsTPS3 (Q6ZJL3)
3. (2E,6E)-farnesyl diphosphate => α-humulene + diphosphate (EC 4.2.3.104; RXN-8415)
   enzyme: alpha-humulene synthase [Zingiber zerumbet], encoded by zss1 (B1B1U3)
   enzyme: α-humulene synthase [Arabidopsis thaliana], encoded by AT5G23960 (At5g23960); located in cytosol
   enzyme: α-humulene synthase [Oryza sativa], encoded by OsTPS3 (Q6ZJL3)
   enzyme: α-humulene synthase [Abies grandis], encoded by f-δsel1 (O64404)
   enzyme: α-humulene synthase [Solanum lycopersicum], encoded by CAHS (D5KXD2)
   follows step 1

Genes (9): AT5G23960, OsTPS3, QHS1, CAHS, tps23, bcp, TPS23, zss1, f-δsel1

Identifier: PWY-6275
Synonyms: β-caryophyllene biosynthesis
Pathway class: Sesquiterpenoid Biosynthesis
Linked pathways: (2E,6E)-farnesyl diphosphate -> trans, trans-farnesyl diphosphate biosynthesis
Expected taxonomic range: Viridiplantae
References: PMID 18574142, 11482764, 18296628, 16226832

Summary:
beta-caryophyllene is bicyclic sesquiterpenoid found in the essential oils of Cannabis sativa, Clove and rosemary. The beta-caryophyllene is the first dietary cannabinoid approved by FDA. It selectively binds to the cannabinoid receptor type 1 (CB1) and (CB2). It is used in the treatment regimens of inflamation, pain, osteoporosis and atheroscelerosis [PMID 18574142]. (E)-BCP is identified as a functional nonpsychoactive CB2 receptor ligand in foodstuff and as a macrocyclic antiinflammatory cannabinoid in Cannabis [PMID 18574142]. As a component of clove oil extracted from syzigium, used in herbal medicine to treat pain, it is shown to posses aneasthetic activity [PMID 11482764].

Since it is extensively used as a fragrance chemical in food and cosmetics, its allergen potential was evaluated and shown that it rapidly oxidizes upon exposure to air and the caryophyllene oxide can be a mild skin allergen [PMID 16226832].

The enzyme that catalyzes the cyclization of FPP to form beta-caryophyllene has been characterized from a number of plant species included maize where it has been shown that this trait was lost and regained during cycles of domestication [PMID 18296628].
